Pathway figure: IL-1Beta-mediated disruption of aortic wall homeostasis
Paper: Targeting IL-1β: a potential strategy for alleviating the immunopathology of aortic aneurysms. Fengmei Zhang, et al. Front Immunol. 2026 May 28;17(NA). PMC13253449, F3
Automatic matches of the figure's words to Homo sapiens gene names (unchecked): NLRP3, CDH5, BAX, MAL

Caption: IL-1β-mediated disruption of aortic wall homeostasis. IL-1β contributes to aortic aneurysm progression by inducing endothelial dysfunction, VSMC apoptosis, VSMC phenotypic switching, oxidative stress, and proteolytic activation. These processes promote inflammatory cell infiltration, degradation of elastin and collagen, loss of vascular structural integrity, and progressive aortic wall weakening and dilation. α-SMA, alpha-smooth muscle actin; Bax, Bcl-2-associated X protein; Bcl-2, B-cell lymphoma 2; cAMP/PKA, cyclic adenosine monophosphate/protein kinase A pathway; ECM, extracellular matrix; eNOS, endothelial nitric oxide synthase; GSDMD, gasdermin D; IL, interleukin; MMPs, matrix metalloproteinases; mtDNA, mitochondrial DNA; mtRNA, mitochondrial RNA; NLRP3, NOD-like receptor family pyrin domain-containing 3; NOX, NADPH oxidase; OPN, osteopontin; PGE2, prostaglandin E2; ROS, reactive oxygen species; SM22α, smooth muscle protein 22-alpha; VE-cadherin, vascular endothelial cadherin; VSMCs, vascular smooth muscle cells
